pin1 (ZFIN:ZDB-GENE-040426-1714)
GO-CAM causal activity model. Organism: Danio rerio.

Annotated activities:
- pin1 acts causally upstream of or within motor neuron axon guidance [genetic interaction: PMID 26489457]
- pin1 acts causally upstream of or within regulation of intrinsic apoptotic signaling pathway in response to DNA damage [mutant phenotype: PMID 24145406]
Other statements:
- pin1 (located in cytoplasm) [direct assay: PMID 28426725]
- pin1 (located in nucleus) [direct assay: PMID 28426725]